Organism: Pseudomonas aeruginosa PAO1
Location: Periplasmic
General function: transmembrane transport

Protein: hypothetical protein (PA3313)